Regulog: NagR - Enterococcaceae
Species: Enterococcaceae
Database: RegPrecise 3
Biological process: N-acetylglucosamine utilization
Effector: N-acetylglucosamine-6-phosphate
Regulator family: GntR/Others
Regulator type: Transcription factor
Genomes: Enterococcus faecalis V583 (7 genes); Enterococcus faecium DO (3 genes)
Most common sites: CAATTGGTCTATCCAAAAGA, TAAAAGGTCTACACCATTTC, AAAATGGTCCATTCCATTTT, TAATTGGACTATACCAAAAT, TTAAAGAACTAGACCAATTT, AAATTGGTATATACGAAAAA

Regulated gene orthologs, most conserved first:
- nagA (N-acetylglucosamine-6-phosphate deacetylase (EC 3.5.1.25)): 2 of 2 genomes (EF1317, EfaeDRAFT_0059)
- glmS (Glucosamine--fructose-6-phosphate aminotransferase [isomerizing] (EC 2.6.1.16)): 2 of 2 genomes (EF2151, EfaeDRAFT_1422)
- fbp (Fructose-1,6-bisphosphatase, Bacillus type (EC 3.1.3.11)): 2 of 2 genomes (EF1503, EfaeDRAFT_1936)
- pgi (Glucose-6-phosphate isomerase (EC 5.3.1.9)): 1 of 2 genomes (EF1416)
- glmU (N-acetylglucosamine-1-phosphate uridyltransferase (EC 2.7.7.23) / Glucosamine-1-phosphate N-acetyltransferase (EC 2.3.1.157)): 1 of 2 genomes (EF0059)
- nagB (Glucosamine-6-phosphate deaminase (EC 3.5.99.6)): 1 of 2 genomes (EF0466)
- nagR (Transcriptional regulator, GntR family): 1 of 2 genomes (EF1328)
